Nle1, Trp53 mouse PMID:26068591
GO-CAM causal activity model. Organism: Mus musculus.

Steps, upstream to downstream:
1. activity of Nle1 [mutant phenotype: PMID 26068591]
   is causally upstream of or within step 2 (ribosomal large subunit assembly) [mutant phenotype: PMID 26068591]

2. ribosomal large subunit assembly
   occurs in: intestine [PMID 26068591]

3. activity of Nle1 [mutant phenotype: PMID 26068591]
   is causally upstream of or within step 4 (stem cell differentiation) [mutant phenotype: PMID 26068591]

4. stem cell differentiation
   occurs in: intestine [PMID 26068591]

5. activity of Nle1 [mutant phenotype: PMID 26068591]
   is causally upstream of or within hematopoietic progenitor cell differentiation [mutant phenotype: PMID 26068591]

6. activity of Nle1 [mutant phenotype: PMID 26068591]
   is causally upstream of or within positive regulation of signal transduction by p53 class mediator [mutant phenotype: PMID 26068591]

7. activity of Nle1 [mutant phenotype: PMID 26068591]
   is causally upstream of or within step 8 (cell differentiation) [mutant phenotype: PMID 26068591]

8. cell differentiation
   occurs in: goblet cell [PMID 26068591]

9. activity of Trp53 [mutant phenotype: PMID 26068591]
   is causally upstream of or within step 10 (transcription by RNA polymerase II) [mutant phenotype: PMID 26068591]

10. transcription by RNA polymerase II
   input: Muc2 [PMID 26068591]

11. activity of Nle1 [mutant phenotype: PMID 26068591]
   is causally upstream of or within step 12 (tissue homeostasis) [mutant phenotype: PMID 26068591]

12. tissue homeostasis
   occurs in: intestine [PMID 26068591]

Gene products: Muc2, Nle1, Trp53